SynGO synapse annotation of Calca
Organism: Rattus norvegicus
Type: Gene Ontology causal activity model
Rationale: Figure 7A, B, C and D: Pre-embedding immunogold labelling followed by silver enhancement was used for the subcellular localization of CGRP immunoreactivity in axon terminals of mossy cells in the inner third of the molecular layer. The silver-enhanced gold particles were selectively associated with large dense-core vesicles (arrows) present in axon terminals that form asymmetrical synapses (open arrows) mostly with dendritic spines. Several dense-core vesicles without immunolabelling (small arrow in [A]) were also observed. Note on Antibody used: The paper uses rabbit anti-CGRP antiserum (1:10000; Baffy et al, 1992) followed by incubation with an antirabbit secondary antiserum conjugated to 1 nm gold particles (1:25, overnight, Amersham, Little Chalfont, England). The paper mentions that specificity of the Ab was tested, however, the literature is unavailable. The paper also describes the control experiments done to test for cross-reactivity of the antibody.. Experimental description: Adult (2-3 months old) male Wistar rats (Charles River, Budapest) were used.
Gene products: Calca

Annotated activities:
1. activity of Calca [electron microscopy, immunodetection assay: PMID 9383204]
   occurs in: neuronal dense core vesicle (part of hippocampal mossy fiber to CA3 synapse) [PMID 9383204]